Glucosylceramide catabolic process enabled by gba and asah1b Drer
GO-CAM causal activity model. Organism: Danio rerio.

Activities:
1. activity of gba1 [PMID 35315333]
   is causally upstream of or within glucosylceramide catabolic process [PMID 35315333]
2. activity of asah1b [PMID 35315333]
   is causally upstream of or within glucosylceramide catabolic process [PMID 35315333]
3. activity of gba1 [PMID 35315333]
   is causally upstream of or within regulation of autophagy [PMID 35315333]
4. activity of asah1b [PMID 35315333]
   is causally upstream of or within regulation of autophagy [PMID 35315333]
5. activity of gba1 [PMID 35315333]
   is causally upstream of or within neuron cellular homeostasis [PMID 35315333]
6. activity of asah1b [PMID 35315333]
   is causally upstream of or within neuron cellular homeostasis [PMID 35315333]
7. activity of gba1 [PMID 35315333]
   is causally upstream of or within swimming behavior [PMID 35315333]
8. activity of asah1b [PMID 35315333]
   is causally upstream of or within swimming behavior [PMID 35315333]
Other statements:
- gba1
- glucosylceramide catabolic process
- molecular_function
- neuron cellular homeostasis
- regulation of autophagy
- swimming behavior

Gene products: asah1b, gba1